Regulated entity: PSMB5
Type: protein
Organism: Homo sapiens
Identifier: P28074
Protein name: Proteasome subunit beta type-5

Curated causal relations that act on it:
- bortezomib (chemical) down-regulates the activity of PSMB5 by chemical inhibition.
  Evidence (PMID 19428245; Homo sapiens, HeLa cell): MG-132, which was one of the first synthetic inhibitors, interacts reversibly with the N-terminal threonine residue of the β5 active site.
- carfilzomib (chemical) down-regulates the activity of PSMB5 by chemical inhibition.
  Evidence (PMID 19348473; Homo sapiens, MOLT-4 cell): Carfilzomib selectively inhibits the CT-L activity of the 20S proteasome and displays equivalent potency against β5 and LMP7 with minimal cross reactivity to other protease classes.
- ixazomib (chemical) down-regulates PSMB5 by chemical inhibition.
  Evidence (Other; Homo sapiens; Selleck)
- ixazomib citrate (chemical) down-regulates PSMB5 by chemical inhibition.
  Evidence (Other; Homo sapiens; Selleck)